Caption: Proposed degradation pathway of PNG via PCP in optimum condition (pH = 6.5, RT = 59.1 min, PNG concentration = 50 mg/L, and catalyst dose = 18.5 mg/L).
Paper: Synthesis and characterization of rGO/Fe0/Fe3O4/TiO2 nanocomposite and application of photocatalytic process in the decomposition of penicillin G from aqueous. Jamal Mehralipour, et al. Heliyon. 2023 Jul;9(7):e18172. PMC10372246, F13
Pathway figure: Synthesis and characterization of rGO/Fe0/Fe3O4/TiO2 nanocomposite and application of photocatalytic process in the decomposition of penicillin G from aqueous
